Ligand: ANKRD13C-DT
Organism: Homo sapiens
Protein name: Putative uncharacterized protein ANKRD13C-DT

Receptors in cell-cell communication lists:
CHRM3 (Muscarinic acetylcholine receptor M3): listed by OmniPath ligrecextra